# IscR regulon

Organism: Vibrio vulnificus CMCP6
Source: RegPrecise 3
Regulator type: Transcription factor
Regulation mode: activator (repressor)
Size: 10 genes in 3 operons
Method: comparative genomics reconstruction; positions are relative to the first gene's start codon

Regulated operons:
Operon nfuA
  Site: ATAACCTACAAATTTACTCGGGTAT at 9 (score 4.9)
  nfuA (VV1_0864): NfuA Fe-S protein maturation
Operon iscR-iscS-iscU-iscA-hscB-hscA-fdx-yfhJ
  Sites: ATACCTGACTATTTTAGTCAAATAA at -93 (score 6.7); ATACTTGACCATTTTGGTCAGGTAT at -68 (score 7)
  iscR (VV1_0439): Iron-sulfur cluster regulator IscR
  iscS (VV1_0438): Cysteine desulfurase (EC 2.8.1.7), IscS subfamily
  iscU (VV1_0437): Iron-sulfur cluster assembly scaffold protein IscU
  iscA (VV1_0436): Iron binding protein IscA for iron-sulfur cluster assembly
  hscB (VV1_0435): Chaperone protein HscB
  hscA (VV1_0434): Chaperone protein HscA
  fdx (VV1_0433): ferredoxin, 2Fe-2S type, ISC system
  yfhJ (VV1_0432): putative Fe-S cluster assembly protein
Operon erpA
  Site: ATACTTGAACGTATTGGTCAGGTAT at -175 (score 6.9)
  erpA (VV1_1679): ErpA, essential respiratory protein A / probable iron binding protein from the HesB_IscA_SufA family

Biological process: Iron-sulfur cluster biogenesis
Effector: Iron-sulfur cluster redox state
Regulator family: Rrf2
Regulator locus tag: VV1_0439
Regulog: IscR - Vibrionales
